Left side:
- a 1,2-diacyl-sn-glycero-3-phosphocholine [1,2-diacyl-sn-glycero-3-phosphocholine]: CHEBI:57643; formula C10H18NO8PR2, charge 0; SMILES [1*]C(=O)OC[C@H](COP(=O)([O-])OCC[N+](C)(C)C)OC([2*])=O
- 2 x H2O [water]: CHEBI:15377; formula H2O, charge 0; SMILES O
Right side:
- sn-glycerol 3-phosphocholine [choline alfoscerate]: CHEBI:16870; formula C8H20NO6P, charge 0; SMILES C[N+](C)(C)CCOP(=O)([O-])OC[C@H](O)CO
- 2 x a carboxylate [carboxylic acid anion]: CHEBI:29067; formula CO2R, charge -1; SMILES [1*]C(=O)[O-]
- 2 x H(+) [hydron]: CHEBI:15378; formula H, charge 1; SMILES [H+]
Reaction SMILES (left to right): [1*]C(=O)OC[C@]([H])(COP(=O)([O-])OCC[N+](C)(C)C)OC([2*])=O.[H]O[H].[H]O[H]>>C[N+](C)(C)CCOP(=O)([O-])OC[C@H](O)CO.[1*]C(=O)[O-].[1*]C(=O)[O-].[H+].[H+]
Status: approved, chemically balanced.

Enzymes curated in Swiss-Prot (1 proteins, 1 organisms):
- Saccharomyces cerevisiae (strain ATCC 204508 / S288c) (Baker's yeast): NTE1, Lysophospholipase NTE1 (Q04958; physiological direction left-to-right; experimental; PMID:15044461)

Literature: PMID:15044461

These participants make up RHEA:32907: a 1,2-diacyl-sn-glycero-3-phosphocholine + 2 H2O = sn-glycerol 3-phosphocholine + 2 a carboxylate + 2 H(+)
Gene Ontology function: GO:0102545 B-type glycerophospholipase activity
Cross-references: MetaCyc RXN-14899; KEGG R01309
General form of 1 reaction(s):
- 1,2-di-(9Z-octadecenoyl)-sn-glycero-3-phosphocholine + 2 H2O = sn-glycerol 3-phosphocholine + 2 (9Z)-octadecenoate + 2 H(+) (RHEA:40835)
